Pathway: selenocysteinyl-tRNA(Sec) biosynthesis
Organism: Streptococcus mutans serotype c (strain ATCC 700610 / UA159)

Class: Aminoacyl-tRNA biosynthesis

Sub-pathway: L-seryl-tRNA(Sec) from L-serine and tRNA(Sec)
Step 1 of 1: Serine--tRNA ligase, gene serS (SMU_1886), UniProt Q8DSB7, EC 6.1.1.11
  tRNA(Ser) + L-serine + ATP = L-seryl-tRNA(Ser) + AMP + diphosphate + H(+) [RHEA:12292]
  tRNA(Sec) + L-serine + ATP = L-seryl-tRNA(Sec) + AMP + diphosphate + H(+) [RHEA:42580]
  Location: Cytoplasm
  Evidence for the pathway: by sequence model
